Reaction: 2',3'-cyclic nucleotide(1-) (CHEBI:66954) + water (CHEBI:15377) => ribonucleoside 2'-monophosphate(2-) (CHEBI:78552) + hydron (CHEBI:15378)

Mechanism proposal 1 (rating 3 of 3): The reaction proceeds by nucleophilic attack by a water molecule, activated by His 119, itself primed by Met 117, on the cyclic phosphate substrate. This leads to a pentavalent phosphate intermediate stabilised by Thr 44, Tyr 124 and Ser 121, which collapses following protonation by His 42 of the 2'OH group to leave the product ADP ribose-1-phosphate.
Step 1. His119 activates a water molecule for nucleophilic attack on the phosphate this leads to the formation of a penta-covalent intermediate stabilized by Thr 44, Tyr 124 and Ser 121. His119 is primed by the amide group of Met117..
Step 2. The intermediate collapses upon protonation from His42 yielding the product.
Chemical components: bimolecular nucleophilic addition, overall product formed, unimolecular elimination by the conjugate base, decyclisation, overall reactant used, proton transfer
References: (PMID:11080166); (PMID:23831225)

Catalytic residues:
- Thr44 (Thr44 in PDB 1jh6 chain A, CATH 3.90.1140.10): electrostatic stabiliser
- Met117 (Met117 in PDB 1jh6 chain A, CATH 3.90.1140.10), main-C: electrostatic stabiliser, increase basicity
- His42 (His42 in PDB 1jh6 chain A, CATH 3.90.1140.10): proton donor
- His119 (His119 in PDB 1jh6 chain A, CATH 3.90.1140.10): increase nucleophilicity, proton acceptor
- Ser121 (Ser121 in PDB 1jh6 chain A, CATH 3.90.1140.10): electrostatic stabiliser
- Tyr124 (Tyr124 in PDB 1jh6 chain A, CATH 3.90.1140.10): electrostatic stabiliser

The enzyme is 2',3'-cyclic-nucleotide 3'-phosphodiesterase (EC 3.1.4.37), M-CSA entry 794. Reference protein: At4g18930 (O04147) of Arabidopsis thaliana (Mouse-ear cress).
During the tRNA splicing reaction in eukaryotes, an ADP ribose cyclic phosphate is formed. Hydrolysis of this to regenerate the monoester ADP ribose-1-phosphate is therefore a necessary part of the overall process. The enzyme cyclic phosphodiesterase is able to catalyse this reaction in the organism Arabidopsis thaliania. It displays a unique fold, but has some sequence identity with the equivalent enzymes in both wheat and zebrafish, specifically in the presence of the sequence motif H-X-T-S-X-H in the active site. Mechanistic and active site features in this family of enzymes are also found to be similar to other RNA processing proteins such as RNAase A.
